dTDP-6-deoxy-alpha-D-allose biosynthesis (MetaCyc pathway; reactions matched in BKMS-react)

1. dTTP + alpha-D-glucose 1-phosphate = diphosphate + dTDP-alpha-D-glucose
   enzyme: glucose-1-phosphate thymidylyltransferase (EC 2.7.7.24) [Escherichia coli K-12 rfbA, rffH; Bacillus subtilis subsp. subtilis str. 168 rmlA]; UTP-monosaccharide-1-phosphate uridylyltransferase (EC 2.7.7.64) [Arabidopsis thaliana USP]; UTP-glucose-1-phosphate uridylyltransferase (EC 2.7.7.9) [Homo sapiens UGP2; Mus musculus Ugp2; Saccharomyces cerevisiae S288C UGP1, YHL012W; Escherichia coli K-12 galF, galU; Arabidopsis thaliana GLCNAC1PUT2, UGP1, UGP2, UGP3; Bacillus subtilis subsp. subtilis str. 168 gtaB, yngB, ytdA]
   note: natural substrates
   ids: KEGG R02328; MetaCyc DTDPGLUCOSEPP-RXN; SABIO-RK 2281,8935; BRENDA BR47871,BS426212
2. dTDP-6-deoxy-alpha-D-allose + NADP+ = dTDP-4-dehydro-6-deoxy-alpha-D-gulose + NADPH + H+
   enzyme: dTDP-4-dehydro-6-deoxy-alpha-D-gulose 4-ketoreductase (EC 1.1.1.364)
   note: natural substrates
   ids: MetaCyc RXN-15048; BRENDA BR50819
3. dTDP-6-deoxy-alpha-D-allose + NAD+ = dTDP-4-dehydro-6-deoxy-alpha-D-gulose + NADH + H+
   enzyme: dTDP-4-dehydro-6-deoxy-alpha-D-gulose 4-ketoreductase (EC 1.1.1.364)
   note: natural substrates
   ids: KEGG R06438; MetaCyc RXN-15048_WOP; BRENDA BR50819_WOP
4. dTDP-alpha-D-glucose = dTDP-4-dehydro-6-deoxy-alpha-D-glucose + H2O
   enzyme: dTDP-glucose 4,6-dehydratase (EC 4.2.1.46) [Escherichia coli K-12 rfbB, rffG; Bacillus subtilis subsp. subtilis str. 168 rfbB]; UDP-glucose 4,6-dehydratase (EC 4.2.1.76) [Homo sapiens TGDS; Mus musculus Tgds; Arabidopsis thaliana RHM1, RHM2, RHM3]
   note: natural substrates
   ids: KEGG R06513; MetaCyc DTDPGLUCDEHYDRAT-RXN; SABIO-RK 2648,8948; BRENDA BR425
5. dTDP-4-dehydro-6-deoxy-alpha-D-glucose = dTDP-4-dehydro-6-deoxy-alpha-D-gulose
   enzyme: dTDP-4-dehydro-6-deoxy-D-glucose 3-epimerase (EC 5.1.3.27)
   note: natural substrates
   ids: KEGG R06437; MetaCyc RXN-14707; BRENDA BR50724
Gene names in square brackets are Swiss-Prot proteins with that EC number.